# TWNK
Organism: Homo sapiens

Complexes listed under this subunit:
TWNK x8 [PDB; PDB:7t8b, PDB:7t8c]